Organometallic Compounds
organism not stated, Comparative Toxicogenomics Database, MeSH D009942

Organometallic Compounds results in decreased activity of protein:
- PTPN1, PTPN2, PTPN6, PTPN9 (PMID 22027948)
- TOP2A (PMID 23829568)

Organometallic Compounds binds to protein:
- ESR1 (PMID 21473635)

Effects on cell and tissue processes:
- Organometallic Compounds results in increased cellular response to DNA damage stimulus (PMID 23843095)
